Reaction: 2 H(+) (MNXM1) + formate (MNXM39) + maleamate (MNXM902) = O2 (MNXM735438) + 2,5-dihydroxypyridine (MNXM888) + H2O (WATER)
Mass and charge balanced.
Compounds:
- H(+) (MNXM1; mnx:PROTON), H, charge 1, SMILES [H+]
- formate (MNXM39; chebi:15740), CHO2, charge -1, SMILES [H]C(=O)[O-]
- maleamate (MNXM902; chebi:16146), C4H4NO3, charge -1, SMILES NC(=O)/C=C\C(=O)[O-]
- O2 (MNXM735438; chebi:15379), O2, charge 0, SMILES O=O
- 2,5-dihydroxypyridine (MNXM888; chebi:16364), C5H5NO2, charge 0, SMILES OC1=CC=C(O)N=C1
- H2O (WATER; mnx:WATER), H2O, charge 0, SMILES [H]O[H]

The same reaction in each source database:
- KEGG: 2,5-Dihydroxypyridine + Oxygen + H2O <=> Maleamate + Formate
- ModelSEED: H2O + O2 + 2,5-Dihydroxypyridine = Formate + 2 H+ + Maleamate

Names: 2,5-dihydroxypyridine:oxygen 5,6-oxidoreductase; 2,5-Dihydroxypyridine:oxygen 5,6-oxidoreductase; R03204

Source identifiers: KEGG R03204, ModelSEED rxn02293
MetaNetX MNXR108018
